A KEGG ortholog group

[Reactions catalysed]
* 2-Methylbutanoyl-CoA + 5 Methylmalonyl-CoA + 7 Malonyl-CoA + 9 NADPH + 9 H+ <=> 6,8a-Seco-6,8a-deoxy-5-oxoavermectin ''2a'' aglycone + 12 CO2 + 13 CoA + 5 H2O + 9 NADP+ (R06480)
* 2-Methylbutanoyl-CoA + 5 Methylmalonyl-CoA + 7 Malonyl-CoA + 9 NADPH + 9 H+ <=> 6,8a-Seco-6,8a-deoxy-5-oxoavermectin ''1a'' aglycone + 12 CO2 + 13 CoA + 6 H2O + 9 NADP+ (R06481)
* 2-Methylpropanoyl-CoA + 5 Methylmalonyl-CoA + 7 Malonyl-CoA + 9 NADPH + 9 H+ <=> 6,8a-Seco-6,8a-deoxy-5-oxoavermectin ''2b'' aglycone + 12 CO2 + 13 CoA + 5 H2O + 9 NADP+ (R06482)
* 2-Methylpropanoyl-CoA + 5 Methylmalonyl-CoA + 7 Malonyl-CoA + 9 NADPH + 9 H+ <=> 6,8a-Seco-6,8a-deoxy-5-oxoavermectin ''1b'' aglycone + 12 CO2 + 13 CoA + 6 H2O + 9 NADP+ (R06483)

[Pathways]
* Biosynthesis of 12-, 14- and 16-membered macrolides (map00522)
* Type I polyketide structures (map01052)
* Metabolic pathways (map01100)

[Modules]
* Avermectin biosynthesis, 2-methylbutanoyl-CoA/isobutyryl-CoA => 6,8a-Seco-6,8a-deoxy-5-oxoavermectin 1a/1b aglycone => avermectin A1a/B1a/A1b/B1b (M00777)

[Functional classification]
* KEGG Orthology (KO) > Brite Hierarchies > Protein families: metabolism > Polyketide biosynthesis proteins
* Polyketide biosynthesis proteins > Polyketide synthase (PKS) > Modular type I PKS > cis-AT PKS > Avermectin PKS

Name of this ortholog: avermectin polyketide synthase AveA3
KEGG ortholog K24568
Symbol: aveA3

[References]
* Ikeda H et al. Organization of biosynthetic gene cluster for avermectin in Streptomyces avermitilis: analysis of enzymatic domains in four polyketide synthases. J Ind Microbiol Biotechnol 27:170-6 (2001) doi:10.1038/sj.jim.7000092
* Ikeda H et al. Organization of the biosynthetic gene cluster for the polyketide anthelmintic macrolide avermectin in Streptomyces avermitilis. Proc Natl Acad Sci U S A 96:9509-14 (1999) doi:10.1073/pnas.96.17.9509
